Atoh1 (MGI:MGI:104654)
Organism: Mus musculus
Type: Gene Ontology causal activity model

Annotated activities:
- Atoh1 has DNA binding [PMID 14757642]
- Atoh1 has chromatin DNA binding; input Barhl2 [PMID 15788459]
- Atoh1 acts causally upstream of or within negative regulation of apoptotic process [PMID 11973280]
- Atoh1 acts causally upstream of or within cerebral cortex development (results in development of cerebral cortex) [PMID 16325379]
- Atoh1 acts causally upstream of or within cell differentiation (occurs in organ of Corti; results in acquisition of features of supporting cell) [PMID 15543141]
- Atoh1 acts causally upstream of or within auditory receptor cell fate determination (occurs in cochlea; results in determination of auditory hair cell) [PMID 16407553]
- Atoh1 acts causally upstream of or within positive regulation of transcription by RNA polymerase II (input Nbl1) [PMID 16325379]
- Atoh1 acts causally upstream of or within axon guidance (occurs in inner ear) [PMID 16145671]
- Atoh1 acts causally upstream of or within positive regulation of transcription by RNA polymerase II (input Barhl2) [PMID 15788459]
- Atoh1 acts causally upstream of or within brain development (results in development of cerebellum external granule cell layer) [PMID 12223565]
- Atoh1 acts causally upstream of or within auditory receptor cell fate specification [PMID 10364557]
- Atoh1 acts causally upstream of or within positive regulation of transcription by RNA polymerase II (input Nr2f6) [PMID 16679559]
- Atoh1 acts causally upstream of or within positive regulation of inner ear auditory receptor cell differentiation [PMID 11023859, PMID 19154718]
- Atoh1 acts causally upstream of or within neuron migration (occurs in cerebellum primordium; results in movement of neuroblast (sensu Vertebrata)) [PMID 16202707]
- Atoh1 acts causally upstream of or within inner ear development [PMID 21146598]
- Atoh1 acts causally upstream of or within Notch signaling pathway [PMID 25535395]
- Atoh1 acts causally upstream of or within inner ear morphogenesis [PMID 15543141]
- Atoh1 acts causally upstream of or within regulation of neuron differentiation [PMID 14757642]
- Atoh1 acts causally upstream of or within inner ear auditory receptor cell differentiation [PMID 11973280]
- Atoh1 acts causally upstream of or within inner ear auditory receptor cell differentiation (occurs in organ of Corti; results in acquisition of features of supporting cell) [PMID 15543141]
- Atoh1 acts causally upstream of or within inner ear auditory receptor cell differentiation (occurs in organ of Corti; results in acquisition of features of auditory hair cell) [PMID 15543141]
- Atoh1 acts causally upstream of or within neuron differentiation (results in acquisition of features of granule cell) [PMID 14999071]
- Atoh1 acts causally upstream of or within brain development (results in development of cerebellum marginal layer) [PMID 12223565]
- Atoh1 acts causally upstream of or within positive regulation of inner ear receptor cell differentiation [PMID 21146598]
- Atoh1 has protein binding; input Tcf3 [PMID 14757642]
- Atoh1 has sequence-specific DNA binding; input Nr2f6 [PMID 16679559]